# (ManA6Me)12
KEGG glycan G10077

[Properties]
- Mass: 2299.8
- Composition: (ManA6Me)12

[Cross-references]
- CCSD
- GlyTouCan: G49097QJ
- JCGGDB: JCGG-STR015148
